Shisa2 (MGI:MGI:2444716)
Organism: Mus musculus
Type: Gene Ontology causal activity model

Annotated activities:
- Shisa2 acts causally upstream of or within negative regulation of fibroblast growth factor receptor signaling pathway [direct assay: PMID 17481602]
- Shisa2 acts causally upstream of or within negative regulation of Wnt signaling pathway [direct assay: PMID 17481602]
Other statements:
- Shisa2 (located in endoplasmic reticulum) [direct assay: PMID 17481602]